# butane monooxygenase regulatory protein
KEGG ortholog K21321
Symbol: bmoB

Reactions catalysed:
- Butane + NADH + H+ + Oxygen <=> 1-Butanol + NAD+ + H2O (R11448)

Pathways:
- Butanoate metabolism (map00650)
- Metabolic pathways (map01100)
- Microbial metabolism in diverse environments (map01120)
- Degradation of aromatic compounds (map01220)

References:
- Sluis MK et al. Molecular analysis of the soluble butane monooxygenase from 'Pseudomonas butanovora'. Microbiology 148:3617-29 (2002) doi:10.1099/00221287-148-11-3617
